SLC29A2 (solute carrier family 29 (nucleoside transporters), member 2)
Signalling relations curated in SPIKE. Organism: Homo sapiens.

Interacts with: UBC [PMID 11988742]